Reactions with no subsystem in Escherichia coli SE15
Subsystem of iECSF_1327, a genome-scale metabolic model of Escherichia coli SE15. It holds 23 reactions and 20 genes.

- 2 GTP -> Cyclic diguanosine monophosphate + 2 Diphosphate in the cytosol. Diguanylate cyclase, encoded by ECSF_2263 or ECSF_0346 or ECSF_1420 or ECSF_1647 or ECSF_1807 or ECSF_1646 or ECSF_0759. MetaNetX MNXR97353.
- H2O + Sucrose C12H22O11 -> D-Fructose + D-Glucose in the cytosol. Sucrose hydrolyzing enzyme (EC 3.2.1.26, 3.2.1.10, 2.4.1.9, 2.4.1.10, 3.2.1.48, 3.2.1.20, 2.4.1.4), encoded by ECSF_2568. KEGG R06087, R00801; MetaNetX MNXR104638.
- D-Fructose 1,6-bisphosphate + Methylglyoxal -> 6-deoxy-5-ketofructose 1-phosphate + Glyceraldehyde 3-phosphate in the cytosol. 6 deoxy 5 ketofructose 1 phosphate synthase 2 (from fdp) (EC 2.2.1.11), encoded by ECSF_3307. Rhea 31912, 31914; KEGG R10049; MetaNetX MNXR97488.
- 2,3-dehydroadipyl-CoA + H2O -> (3S)-3-Hydroxyadipyl-CoA in the cytosol. 2,3-dehydroadipyl-CoA hydratase (EC 4.2.1.17), encoded by ECSF_3703 or ECSF_2217. Rhea 34864, 34866; MetaNetX MNXR97357.
- ATP + Nicotinate D-ribonucleoside -> ADP + H+ + Nicotinate D-ribonucleotide in the cytosol. Nicotinate D-ribonucleotide synthase (ATP) (EC 2.7.1.173), encoded by ECSF_3802. Rhea 25571, 25570; KEGG R03347; MetaNetX MNXR101960.
- 2-Octaprenyl-6-methoxy-1,4-benzoquinone + S-Adenosyl-L-methionine -> 2-Octaprenyl-3-methyl-6-methoxy-1,4-benzoquinone + S-Adenosyl-L-homocysteine + H+ in the cytosol. URFGTT (EC 2.1.1.163, 2.1.1.201), encoded by ECSF_3692. Rhea 26464, 26463; KEGG R04990; MetaNetX MNXR105158.
- Nicotinamide adenine dinucleotide phosphate + D-Sorbitol 6-phosphate -> H+ + Nicotinamide adenine dinucleotide phosphate - reduced + Sorbose 1-phosphate in the cytosol. L-sorbosone dehydrogenase, encoded by ECSF_3872. MetaNetX MNXR104278.
- Arabino-3-hexulose-6-P -> D-Fructose 6-phosphate in the cytosol. Arabino-3-hexulose-6-P Isomerase, encoded by ECSF_3670. MetaNetX MNXR95621.
- H2O + NMN -> Phosphate + N Ribosylnicotinamide in the cytosol. Nicotinamide ribonucleotide phosphohydrolase (EC 3.1.3.5, 3.1.3.-), encoded by ECSF_3802. Rhea 30816, 30818; KEGG R02323; MetaNetX MNXR101970.
- H2O + Raffinose C18H32O16 -> D-Fructose + Melibiose in the cytosol. Raffinose hydrolyzing enzyme (EC 3.2.1.26), encoded by ECSF_2568. MetaNetX MNXR143330.
- (S)-3-Hydroxyisobutyryl-CoA + H2O -> 3-Hydroxy-2-methylpropanoate + Coenzyme A + H+ in the cytosol. 3-hydroxyisobutyryl-CoA hydrolase (EC 3.1.2.4), encoded by ECSF_3908 or ECSF_4096. MetaNetX MNXR137943.
- Isoheptadecanoyllipoteichoic acid (n=24) + 24 UDPglucose -> Isoheptadecanoyllipoteichoic acid (n=24) + 24 UDP in the cytosol. Isohexadecanoyl-lipoteichoic acid synthesis (n=24), linked, glucose substituted, encoded by ECSF_2777. MetaNetX MNXR142624.
- Flavin adenine dinucleotide oxidized + L-Malate -> Flavin adenine dinucleotide reduced + Oxaloacetate in the cytosol. (S)-Malate:(acceptor) oxidoreductase (EC 1.1.5.4), encoded by ECSF_2092. Rhea 31291, 31292; KEGG R01257; MetaNetX MNXR97508.
- Isopentadecanoyllipoteichoic acid (n=24) + 24 UDPglucose -> Isopentadecanoyllipoteichoic acid (n=24) + 24 UDP in the cytosol. Isopentadecanoyl-lipoteichoic acid synthesis (n=24), linked, glucose substituted, encoded by ECSF_2777. MetaNetX MNXR143183.
- Anteisoheptadecanoyllipoteichoic acid (n=24) + 24 UDPglucose -> Anteisoheptadecanoyllipoteichoic acid (n=24) + 24 UDP in the cytosol. Anteisopentadecanoyl-lipoteichoic acid synthesis (n=24), linked, glucose substituted, encoded by ECSF_2777. MetaNetX MNXR143182.
- Isotetradecanoyllipoteichoic acid (n=24) + 24 UDPglucose -> Isotetradecanoyllipoteichoic acid (n=24) + 24 UDP in the cytosol. Isotetradecanoyl-lipoteichoic acid synthesis (n=24), linked, glucose substituted, encoded by ECSF_2777. MetaNetX MNXR143184.
- 2-Demethylmenaquinone 8 + S-Adenosyl-L-methionine -> S-Adenosyl-L-homocysteine + H+ + Menaquinone 8 in the cytosol. S-adenosylmethione:2-demethylmenaquinone methyltransferase, encoded by ECSF_3692. MetaNetX MNXR95823.
- Dihydrolipoamide C8H17NOS2 + Nicotinamide adenine dinucleotide -> H+ + Lipoamide C8H15NOS2 + Nicotinamide adenine dinucleotide - reduced in the cytosol. Pyruvate dehydrogenase (dihydrolipoamide dehydrogenase) reversible (EC 1.8.1.4), encoded by ECSF_3918. Rhea 33059, 33060; KEGG R01698; MetaNetX MNXR100066.
- Prenol-45n teichoic acid + 45 UDPglucose -> Prenol-45n teichoic acid-glucose substituted + 45 UDP in the cytosol. Poly(glycerol-phosphate) alpha-glucosyltransferase (EC 2.4.1.52), encoded by ECSF_2777. MetaNetX MNXR143273.
- H2O + Sucrose 6-phosphate -> D-Fructose + D-Glucose 6-phosphate in the cytosol. Beta-fructofuranosidase (EC 3.2.1.26), encoded by ECSF_2568. KEGG R03921; MetaNetX MNXR99590.
- Palmitoyllipoteichoic acid (n=24) + 24 UDPglucose -> Palmitoyllipoteichoic acid (n=24) + 24 UDP in the cytosol. Palmitoyl-lipoteichoic acid synthesis (n=24), linked, glucose substituted, encoded by ECSF_2777. MetaNetX MNXR143302.
- Myristoyllipoteichoic acid (n=24) + 24 UDPglucose -> Myristoyllipoteichoic acid (n=24) + 24 UDP in the cytosol. Myristoyl-lipoteichoic acid synthesis (n=24), linked, glucose substituted, encoded by ECSF_2777. MetaNetX MNXR143244.
- Stearoyllipoteichoic acid (n=24) + 24 UDPglucose -> Stearoyllipoteichoic acid (n=24) + 24 UDP in the cytosol. Stearoyl-lipoteichoic acid synthesis (n=24), linked, glucose substituted, encoded by ECSF_2777. MetaNetX MNXR143397.

Genes: ECSF_2263, ECSF_0346, ECSF_1420, ECSF_1647, ECSF_1807, ECSF_1646, ECSF_0759, ECSF_2568, ECSF_3307, ECSF_3703, ECSF_2217, ECSF_3802, ECSF_3692, ECSF_3872, ECSF_3670, ECSF_3908, ECSF_4096, ECSF_2777, ECSF_2092, ECSF_3918